Causal activity model. Organism: Schizosaccharomyces pombe, Schizosaccharomyces pombe 972h-.

1. ATP:3'-cytidine-cytidine-tRNA adenylyltransferase activity, enabled by cca2 [biological aspect of ancestor, direct assay: GO_REF:0000033, PMID 30528393]
   occurs in: mitochondrial matrix [GO_REF:0000111]
   part of: mitochondrial tRNA 3'-end processing [GO_REF:0000033, PMID 30528393]
   is constitutively upstream of step 2 (msf1 phenylalanine-tRNA ligase activity) [biological aspect of ancestor, direct assay: GO_REF:0000033, PMID 30528393]

2. phenylalanine-tRNA ligase activity, enabled by msf1 [biological aspect of ancestor: GO_REF:0000033]
   input: L-phenylalanine zwitterion (located in mitochondrial matrix) [GO_REF:0000033]; SPMITTRNAPHE.01
   occurs in: mitochondrial matrix [GO_REF:0000111]
   part of: tRNA aminoacylation for protein translation [GO_REF:0000033]
   is constitutively upstream of step 3 (tuf1 protein-macromolecule adaptor activity) [biological aspect of ancestor: GO_REF:0000033]

3. protein-macromolecule adaptor activity, enabled by tuf1
   input: alpha-aminoacyl-tRNA; mitochondrial small ribosomal subunit
   occurs in: mitochondrial matrix [GO_REF:0000024]
   part of: mitochondrial translational elongation [GO_REF:0000033, PMID 15695360]

Gene products: SPMITTRNAPHE.01, cca2, msf1, tuf1

Model: mitochondrial tRNA modification (GO:0070900 ) (phenylalanine)